A KEGG ortholog group

Diseases:
  Infection-induced acute-onset axonal neuropathy (H03000)

Functional classification:
  KEGG Orthology (KO) > Brite Hierarchies > Protein families: genetic information processing > Messenger RNA biogenesis
  KEGG Orthology (KO) > Brite Hierarchies > Protein families: genetic information processing > Chromosome and associated proteins
  Messenger RNA biogenesis > Eukaryotic type > mRNA surveillance and transport factors > Transport factors > Other transport factors
  Chromosome and associated proteins > Eukaryotic type > Chromosome condensation proteins > Other regulators of chromosome condensation

This ortholog is regulator of chromosome condensation.
KEGG ortholog K11493
Symbol: RCC1

Genes in model organisms:
  Homo sapiens (human): RCC1
  Mus musculus (house mouse): Rcc1
  Drosophila melanogaster (fruit fly): Rcc1
  Caenorhabditis elegans (nematode): ran-3
  Saccharomyces cerevisiae (budding yeast): SRM1
  Rattus norvegicus (rat): Rcc1
  Danio rerio (zebrafish): rcc1
  Schizosaccharomyces pombe (fission yeast): pim1

References:
  Bischoff FR and Ponstingl H. Catalysis of guanine nucleotide exchange on Ran by the mitotic regulator RCC1. Nature 354:80-2 (1991) PMID:1944575
